Relations of Homo sapiens GPR52 in Comparative Toxicogenomics Database, through Pathway Commons

GPR52 is affected by T-2 toxin [PMID 34581912]; benzo[a]pyrene [PMID 27901495]; hydrogen peroxide [PMID 34581912]; ozone [PMID 35430440].